Regulation of proliferation and cell cycle by protein regulator of cytokinesis 1 in oral squamous cell carcinoma
Regulation of proliferation and cell cycle by protein regulator of cytokinesis 1 in oral squamous cell carcinoma. Fanglong Wu, et al. Cell Death Dis. 2018 May;9(5):564. PMC5948203, Fig. 6

a In OSCC, inhibition of p53 leads to overexpression of PRC1, which in turn further suppresses p53. The EGFR signaling pathway is enhanced by overexpressed PRC1, subsequently leading to the promotion of proliferation. b After PRC1 knockdown in OSCC, p53 is upregulated which causes additional inhibition of PRC1 as feedback, which consequently suppresses the EGFR pathway and inhibits proliferation

Possible Mus musculus genes, matched automatically to the figure's text: Prc1, Egfr, Apk
